MNXR155905: DM coprost(c)

Reaction: coprostanol (MNXM1092729) [side 1] = coprostanol (MNXM1092729) [side 2]
Mass and charge balanced. Transport between compartments.
Compounds:
- coprostanol (MNXM1092729; chebi:89519), C27H48O, charge 0, SMILES CC(C)CCC[C@@H](C)[C@H]1CC[C@H]2[C@@H]3CC[C@@H]4C[C@@H](O)CC[C@]4(C)[C@H]3CC[C@]12C

The same reaction in each source database:
- BiGG DM_coprost_c (DM coprost(c)): Coprostanol [model boundary] = Coprostanol [cytosol]
- BiGG EX_coprost_e (EX coprost(e)): Coprostanol [model boundary] = Coprostanol [extracellular]
- VMH COPRT: Coprostanol [cytosol] => Coprostanol [extracellular]
